Keap1-dependent and Keap1-independent mediated Nrf2 signaling
The Role of Natural Products in Targeting Cardiovascular Diseases via Nrf2 Pathway: Novel Molecular Mechanisms and Therapeutic Approaches. Bee Kee Ooi, et al. Front Pharmacol. 2018;9:1308. PMC6249275, F3

Modulation of Keap1-dependent and Keap1-independent mediated Nrf2 signaling pathways. Under basal condition, Nrf2 is constantly targeted by Keap1 for proteasomal degradation. Nrf2 may be induced by Keap1-dependent and Keap1-independent pathways. Under the Keap1-dependent pathway, exposure to oxidative stress and Nrf2 activators induce conformational change in the cysteine residues of Keap1, which disrupts the interaction between Kelch domain and DLG motif bound to Nrf2. This results in the release of Nrf2 from Keap1. Phosphorylation of protein kinases and autophagy adaptor proteins, epigenetic regulation and AhR-ARNT binding to XRE are associated with the release of Nrf2 in Keap1-independent-mediated pathways. Stabilized free cytosolic Nrf2 translocate into the nucleus, binds to ARE and induce transcription of antioxidant and detoxifying enzymes and proteins. Ub indicates ubiquitin; AMPK, AMP-activated protein kinase; MAPK, mitogen-activated protein kinase cascades; JNK, c-Jun N-terminal kinase; ERK, extracellular-signal-regulated kinase; GSK3β, glycogen synthase kinase-3β; PI3K/AKT, phosphatidylinositol-3-kinase; PERK, pancreatic endoplasmic reticulum kinase; p62, sequestosome-1; AhR-ARNT, aryl hydrocarbon receptor-aryl hydrocarbon receptor nuclear translocator; HSP90, heat shock protein 90; XAP2, X-associated protein 2; p23, HSP90 co-chaperone; ARE, antioxidant response element, and; XRE, xenobiotic response element.

Text mining of the figure suggests these Homo sapiens genes: RBX1, KEAP1, GSK3B, AHR, MIR200A, ARNT, MAF
Text mining of the figure suggests these Mus musculus genes: Cul3, Rbx1, Keap1, Gsk3b, Ahr, Mir200a, Mir218, Arnt, 106821731, Maf
